# MsmR regulon

Organism: Bifidobacterium longum subsp. infantis ATCC 15697
Source: RegPrecise 3
Regulator type: Transcription factor
Size: 5 genes in 2 operons
Method: comparative genomics reconstruction; positions are relative to the first gene's start codon

Regulated operons:
Operon msmE-msmF-msmF-PF11175
  Sites: TAATCGAAACGATTCGAAAG at -196 (score 6); TCGTCGAAACGTTTCGAAAA at -108 (score 6.1)
  msmE (Blon_0043): Multiple sugar ABC transporter, substrate-binding protein
  msmF (Blon_0044): Multiple sugar ABC transporter, permease protein 1
  msmF (Blon_0045): Multiple sugar ABC transporter, permease protein 2
  PF11175 (Blon_0046): Protein of unknown function (DUF2961)
Operon msmR
  Sites: TTAGTGAAACGTTTCGACGA at -162 (score 5.7); TCGACGAAACGATTCGATAA at -149 (score 5.5)
  msmR (Blon_0042): Multiple sugar utilization transcriptional regulator MsmR, LacI family

Biological process: Carbohydrate metabolism
Regulator family: LacI
Regulator locus tag: Blon_0042
Regulog: MsmR - Bifidobacteriaceae
